1-methyladenine
Homo sapiens, Comparative Toxicogenomics Database, MeSH C008407

Effects on cell and tissue processes:
- [ALKBH2 protein results in increased DNA dealkylation involved in DNA repair] which results in decreased abundance of 1-methyladenine (PMID 26919079)
- [ALKBH3 protein results in increased DNA dealkylation involved in DNA repair] which results in decreased abundance of 1-methyladenine (PMID 26919079)
- [Ellagic Acid results in decreased DNA dealkylation involved in DNA repair] which results in increased abundance of 1-methyladenine, in Cell-Free System (PMID 31088072)
- [Gallic Acid results in decreased DNA dealkylation involved in DNA repair] which results in increased abundance of 1-methyladenine, in Cell-Free System (PMID 31088072)
- [ginnalin A results in decreased DNA dealkylation involved in DNA repair] which results in increased abundance of 1-methyladenine, in Cell-Free System (PMID 31088072)
- [Hydrolyzable Tannins results in decreased DNA dealkylation involved in DNA repair] which results in increased abundance of 1-methyladenine, in Cell-Free System (PMID 31088072)
- [pentagalloylglucose results in decreased DNA dealkylation involved in DNA repair] which results in increased abundance of 1-methyladenine, in Cell-Free System (PMID 31088072)
- [punicalagin results in decreased DNA dealkylation involved in DNA repair] which results in increased abundance of 1-methyladenine, in Cell-Free System (PMID 31088072)
- [rhein results in decreased DNA dealkylation involved in DNA repair] which results in increased abundance of 1-methyladenine, in Cell-Free System (PMID 31088072)
